Curated chemical-gene interactions, Comparative Toxicogenomics Database
Organism: Cricetulus griseus

Interactions in context:
- the compound inhibits the reaction [Doxycycline results in increased activity of RORC protein] (PMID 30818834)

Compound: trifloxystrobin (MeSH C467051)
